# Mutation-activated GNAS to GHRHR-PKA-GH signaling pathway
KEGG network element N00912, Homo sapiens
Type: Variant

[Definition]
GNAS* -> ADCY -> cAMP -> PKA -> CREB => POU1F1 => (GH1,GH2)

[Steps]
(1) GNAS* activates ADCY (ADCY1, ADCY2, ADCY3, ADCY4, ADCY5, ADCY6, ADCY7, ADCY8, ADCY9).
(2) ADCY leads to cAMP (3', 5'-Cyclic AMP).
(3) cAMP activates PKA (PRKACA+PRKACB+PRKACG).
(4) PKA activates CREB (CREB3, CREB1, ATF2, ATF6B, CREB3L4, ATF4, CREB3L2, CREB3L3, CREB3L1, CREB5).
(5) CREB induces expression of POU1F1.
(6) POU1F1 induces expression of (GH1,GH2).

[Variants]
* 2778v1 (GNAS*)  GNAS activating mutation

[Metabolites]
* 3',5'-Cyclic AMP (C00575)

[Genes]
* GNAS; GNAS complex locus (GeneID 2778)
* ADCY1; adenylate cyclase 1 (GeneID 107)
* ADCY2; adenylate cyclase 2 (GeneID 108)
* ADCY3; adenylate cyclase 3 (GeneID 109)
* ADCY4; adenylate cyclase 4 (GeneID 196883)
* ADCY5; adenylate cyclase 5 (GeneID 111)
* ADCY6; adenylate cyclase 6 (GeneID 112)
* ADCY7; adenylate cyclase 7 (GeneID 113)
* ADCY8; adenylate cyclase 8 (GeneID 114)
* ADCY9; adenylate cyclase 9 (GeneID 115)
* PRKACA; protein kinase cAMP-activated catalytic subunit alpha (GeneID 5566)
* PRKACB; protein kinase cAMP-activated catalytic subunit beta (GeneID 5567)
* PRKACG; protein kinase cAMP-activated catalytic subunit gamma (GeneID 5568)
* CREB3; cAMP responsive element binding protein 3 (GeneID 10488)
* CREB1; cAMP responsive element binding protein 1 (GeneID 1385)
* ATF2; activating transcription factor 2 (GeneID 1386)
* ATF6B; activating transcription factor 6 beta (GeneID 1388)
* CREB3L4; cAMP responsive element binding protein 3 like 4 (GeneID 148327)
* ATF4; activating transcription factor 4 (GeneID 468)
* CREB3L2; cAMP responsive element binding protein 3 like 2 (GeneID 64764)
* CREB3L3; cAMP responsive element binding protein 3 like 3 (GeneID 84699)
* CREB3L1; cAMP responsive element binding protein 3 like 1 (GeneID 90993)
* CREB5; cAMP responsive element binding protein 5 (GeneID 9586)
* POU1F1; POU class 1 homeobox 1 (GeneID 5449)
* GH1; growth hormone 1 (GeneID 2688)
* GH2; growth hormone 2 (GeneID 2689)

[Network maps]
* GHRH-GH-IGF signaling (nt06324)

[Diseases]
* Acromegaly (H01483)

[References]
* Melmed S. Acromegaly pathogenesis and treatment. J Clin Invest 119:3189-202 (2009) doi:10.1172/JCI39375
* Levy A. Molecular and trophic mechanisms of pituitary tumourigenesis. Horm Res Paediatr 76 Suppl 1:2-6 (2011) doi:10.1159/000329114
* Vallar L et al. Altered Gs and adenylate cyclase activity in human GH-secreting pituitary adenomas. Nature 330:566-8 (1987) PMID:2825031
